# ADP-L-glycero-D-manno-heptose-6-epimerase (hldD, PA3337); also called ADP-L-glycero-beta-D-manno-heptose-6-epimerase, ADP-glyceromanno-heptose 6-epimerase, ADP-hep 6-epimerase, AGME

Organism: Pseudomonas aeruginosa PAO1
General function: Involved in catalytic activity
Specific function: Catalyzes the interconversion between ADP-D-glycero- beta-D-manno-heptose and ADP-L-glycero-beta-D-manno-heptose via an epimerization at carbon 6 of the heptose

## Metabolites
ADP-D-Glycero-D-manno-heptose; ADP-L-glycero-beta-D-manno-heptose; ADP-L-Glycero-D-manno-heptose

## Gene Ontology
Function: ADP-glyceromanno-heptose 6-epimerase activity; binding; catalytic activity; coenzyme binding; cofactor binding; isomerase activity; NADP or NADPH binding; nucleotide binding; racemase and epimerase activity; racemase and epimerase activity, acting on carbohydrates and derivatives
Process: carbohydrate metabolic process; cellular metabolic process; metabolic process; primary metabolic process